ERBB2-ERBB3 signaling pathway 2 (Mouse)
GO-CAM causal activity model. Organism: Mus musculus.
Sources from: gomodel:R-HSA-1227986

Steps, upstream to downstream:
1. receptor ligand activity, enabled by Nrg2 [direct assay: PMID 9742126]
   occurs in: extracellular region [PMID 9742126]
   part of: ERBB2-ERBB3 signaling pathway [PMID 9742126]
   directly positively regulates (+) step 2 (Erbb3 transmembrane signaling receptor activity) [direct assay: PMID 9742126]
2. transmembrane signaling receptor activity, enabled by Erbb3 [direct assay: PMID 9742126]
   occurs in: plasma membrane [PMID 9742126]
   part of: ERBB2-ERBB3 signaling pathway [PMID 9742126]
   directly positively regulates (+) step 3 (Erbb2 protein tyrosine kinase activity) [direct assay: PMID 9742126]
3. protein tyrosine kinase activity, enabled by Erbb2 [direct assay: PMID 9742126]
   occurs in: plasma membrane [PMID 9742126]
   part of: ERBB2-ERBB3 signaling pathway [PMID 9742126]

Gene products: Erbb2, Erbb3, Nrg2